GNAI1 (part 2 of 5)
Type: protein
Organism: Homo sapiens
Identifier: P63096
Protein name: Guanine nucleotide-binding protein G(i) subunit alpha-1

Curated causal relations that act on it:
1. CNR2 (Cannabinoid receptor 2) up-regulates the activity of GNAI1 by binding.
  Evidence (PMID 35302493; Homo sapiens, HEK-293A cell; Subtype(s): Gi1; Source: Bouvier; Cell line: HEK293T (Bouvier); % of 1' G protein subtype (GproteinDb merged): 100%): This study describes the development and validation of a genetically encoded ebBRET-based biosensor platform allowing live-cell mapping of GPCR-G protein coupling preferences covering 12 heterotrimeric G proteins. Profiling of 100 therapeutically relevant human GPCRs resulted in 1500 pathway-specific concentration-response curves and revealed a great diversity of coupling profiles ranging from exquisite selectivity to broad promiscuity.In our dataset, which is the first using unmodified GPCRs and Gα proteins (except for Gs), 29% of the receptors coupled to only one family, whereas others displayed more promiscuity by coupling to 2, 3, or 4 families (36%, 25%, and 10%, respectively).
  Evidence (PMID 31160049; Homo sapiens, HEK-293A cell; GPCR-Ga dataset): Here we systematically quantified ligand-induced interactions between 148 GPCRs and all 11 unique G alpha subunit C-termini. For each receptor, we probed chimeric G alpha subunit activation via a transforming growth factor-alpha (TGF alpha) shedding response in HEK293 cells lacking endogenous Gq/11- and G12/13- signaling.   We defined positive coupling if any member of the subfamily scored LogRAi ≥ -1 and negative coupling if all of the members scored LogRAi < -1 (Figure 3A-B). ROC analysis gives AUC = 0.78 (Figure S4A) when considering high-confidence known coupling data and suggested a threshold of LogRAi ≥ -1.0 for defining true couplings.   The score associated to this interaction has a LogRAi ≥ -1.0.
2. CRHR1 (Corticotropin-releasing hormone receptor 1) up-regulates the activity of GNAI1 by binding.
  Evidence (PMID 22869609): Previous studies have indicated that CRHR could couple to multiple Galpha proteins including Gs, Gi, and Gq/11 and then go on to induce changes in AC activity and activation of PLC-beta3
  Evidence (PMID 35302493; Homo sapiens, HEK-293A cell; Subtype(s): Gi1; Source: Bouvier; Cell line: HEK293T (Bouvier); % of 1' G protein subtype (GproteinDb merged): 73%): This study describes the development and validation of a genetically encoded ebBRET-based biosensor platform allowing live-cell mapping of GPCR-G protein coupling preferences covering 12 heterotrimeric G proteins. Profiling of 100 therapeutically relevant human GPCRs resulted in 1500 pathway-specific concentration-response curves and revealed a great diversity of coupling profiles ranging from exquisite selectivity to broad promiscuity.In our dataset, which is the first using unmodified GPCRs and Gα proteins (except for Gs), 29% of the receptors coupled to only one family, whereas others displayed more promiscuity by coupling to 2, 3, or 4 families (36%, 25%, and 10%, respectively).
3. CRHR2 (Corticotropin-releasing hormone receptor 2) up-regulates the activity of GNAI1 by binding.
  Evidence (PMID 35302493; Homo sapiens, HEK-293A cell; Subtype(s): Gi1; Source: Bouvier; Cell line: HEK293T (Bouvier); % of 1' G protein subtype (GproteinDb merged): 77%): This study describes the development and validation of a genetically encoded ebBRET-based biosensor platform allowing live-cell mapping of GPCR-G protein coupling preferences covering 12 heterotrimeric G proteins. Profiling of 100 therapeutically relevant human GPCRs resulted in 1500 pathway-specific concentration-response curves and revealed a great diversity of coupling profiles ranging from exquisite selectivity to broad promiscuity.In our dataset, which is the first using unmodified GPCRs and Gα proteins (except for Gs), 29% of the receptors coupled to only one family, whereas others displayed more promiscuity by coupling to 2, 3, or 4 families (36%, 25%, and 10%, respectively).
4. CXCR2 (C-X-C chemokine receptor type 2) up-regulates the activity of GNAI1 by binding.
  Evidence (PMID 35302493; Homo sapiens, HEK-293A cell; Subtype(s): Gi1; Source: Bouvier; Cell line: HEK293T (Bouvier); % of 1' G protein subtype (GproteinDb merged): 99%): This study describes the development and validation of a genetically encoded ebBRET-based biosensor platform allowing live-cell mapping of GPCR-G protein coupling preferences covering 12 heterotrimeric G proteins. Profiling of 100 therapeutically relevant human GPCRs resulted in 1500 pathway-specific concentration-response curves and revealed a great diversity of coupling profiles ranging from exquisite selectivity to broad promiscuity.In our dataset, which is the first using unmodified GPCRs and Gα proteins (except for Gs), 29% of the receptors coupled to only one family, whereas others displayed more promiscuity by coupling to 2, 3, or 4 families (36%, 25%, and 10%, respectively).
5. CXCR4 (C-X-C chemokine receptor type 4) up-regulates the activity of GNAI1 by binding.
  Evidence (PMID 33073183; Homo sapiens, HEK-293 cell): Using this model, we have reported that CXCL12 activates Gi1, Gi2, or Gi3 heterotrimeric G proteins in a concentration-dependent manner
  Evidence (PMID 35302493; Homo sapiens, HEK-293A cell; Subtype(s): Gi1; Source: Bouvier; Cell line: HEK293T (Bouvier); % of 1' G protein subtype (GproteinDb merged): 97%): This study describes the development and validation of a genetically encoded ebBRET-based biosensor platform allowing live-cell mapping of GPCR-G protein coupling preferences covering 12 heterotrimeric G proteins. Profiling of 100 therapeutically relevant human GPCRs resulted in 1500 pathway-specific concentration-response curves and revealed a great diversity of coupling profiles ranging from exquisite selectivity to broad promiscuity.In our dataset, which is the first using unmodified GPCRs and Gα proteins (except for Gs), 29% of the receptors coupled to only one family, whereas others displayed more promiscuity by coupling to 2, 3, or 4 families (36%, 25%, and 10%, respectively).
6. CXCR5 (C-X-C chemokine receptor type 5) up-regulates the activity of GNAI1 by binding.
  Evidence (PMID 35302493; Homo sapiens, HEK-293A cell; Subtype(s): Gi1; Source: Bouvier; Cell line: HEK293T (Bouvier); % of 1' G protein subtype (GproteinDb merged): 95%): This study describes the development and validation of a genetically encoded ebBRET-based biosensor platform allowing live-cell mapping of GPCR-G protein coupling preferences covering 12 heterotrimeric G proteins. Profiling of 100 therapeutically relevant human GPCRs resulted in 1500 pathway-specific concentration-response curves and revealed a great diversity of coupling profiles ranging from exquisite selectivity to broad promiscuity.In our dataset, which is the first using unmodified GPCRs and Gα proteins (except for Gs), 29% of the receptors coupled to only one family, whereas others displayed more promiscuity by coupling to 2, 3, or 4 families (36%, 25%, and 10%, respectively).
7. CYSLTR1 (Cysteinyl leukotriene receptor 1) up-regulates the activity of GNAI1 by binding.
  Evidence (PMID 31160049; Homo sapiens, HEK-293A cell; GPCR-Ga dataset): Here we systematically quantified ligand-induced interactions between 148 GPCRs and all 11 unique G alpha subunit C-termini. For each receptor, we probed chimeric G alpha subunit activation via a transforming growth factor-alpha (TGF alpha) shedding response in HEK293 cells lacking endogenous Gq/11- and G12/13- signaling.   We defined positive coupling if any member of the subfamily scored LogRAi ≥ -1 and negative coupling if all of the members scored LogRAi < -1 (Figure 3A-B). ROC analysis gives AUC = 0.78 (Figure S4A) when considering high-confidence known coupling data and suggested a threshold of LogRAi ≥ -1.0 for defining true couplings.   The score associated to this interaction has a LogRAi ≥ -1.0.
  Evidence (PMID 35302493; Homo sapiens, HEK-293A cell; Subtype(s): Gi1; Source: Bouvier; Cell line: HEK293T (Bouvier); % of 1' G protein subtype (GproteinDb merged): 98%): This study describes the development and validation of a genetically encoded ebBRET-based biosensor platform allowing live-cell mapping of GPCR-G protein coupling preferences covering 12 heterotrimeric G proteins. Profiling of 100 therapeutically relevant human GPCRs resulted in 1500 pathway-specific concentration-response curves and revealed a great diversity of coupling profiles ranging from exquisite selectivity to broad promiscuity.In our dataset, which is the first using unmodified GPCRs and Gα proteins (except for Gs), 29% of the receptors coupled to only one family, whereas others displayed more promiscuity by coupling to 2, 3, or 4 families (36%, 25%, and 10%, respectively).
8. CYSLTR2 (Cysteinyl leukotriene receptor 2) up-regulates the activity of GNAI1 by binding.
  Evidence (PMID 35302493; Homo sapiens, HEK-293A cell; Subtype(s): Gi1; Source: Bouvier; Cell line: HEK293T (Bouvier); % of 1' G protein subtype (GproteinDb merged): 74%): This study describes the development and validation of a genetically encoded ebBRET-based biosensor platform allowing live-cell mapping of GPCR-G protein coupling preferences covering 12 heterotrimeric G proteins. Profiling of 100 therapeutically relevant human GPCRs resulted in 1500 pathway-specific concentration-response curves and revealed a great diversity of coupling profiles ranging from exquisite selectivity to broad promiscuity.In our dataset, which is the first using unmodified GPCRs and Gα proteins (except for Gs), 29% of the receptors coupled to only one family, whereas others displayed more promiscuity by coupling to 2, 3, or 4 families (36%, 25%, and 10%, respectively).
9. DRD1 (Dopamine receptor D1) up-regulates the activity of GNAI1 by binding.
  Evidence (PMID 31160049; Homo sapiens, HEK-293A cell; GPCR-Ga dataset): Here we systematically quantified ligand-induced interactions between 148 GPCRs and all 11 unique G alpha subunit C-termini. For each receptor, we probed chimeric G alpha subunit activation via a transforming growth factor-alpha (TGF alpha) shedding response in HEK293 cells lacking endogenous Gq/11- and G12/13- signaling.   We defined positive coupling if any member of the subfamily scored LogRAi ≥ -1 and negative coupling if all of the members scored LogRAi < -1 (Figure 3A-B). ROC analysis gives AUC = 0.78 (Figure S4A) when considering high-confidence known coupling data and suggested a threshold of LogRAi ≥ -1.0 for defining true couplings.   The score associated to this interaction has a LogRAi ≥ -1.0.
  Evidence (PMID 31142646; Homo sapiens, HEK-293A cell; Subtype(s): Gi1; Source: Bouvier, Lambert; Cell line: HEK293T (Bouvier); HEK293 (Lambert); % of 1' G protein subtype (GproteinDb merged): 98%): Here, we directly assess coupling between 14 representative GPCRs and 16 Gα subunits, including one wild-type Gα subunit from each of the four families and 12 chimeras with exchanged C termini. We use a sensitive bioluminescence resonance energy transfer (BRET) assay that provides control over both ligand and nucleotide binding, and allows direct comparison across G protein families. We find that the Gs- and Gq-coupled receptors we studied are relatively promiscuous and always couple to some extent to Gi1 heterotrimers. In contrast, Gi-coupled receptors are more selective. Our results with Gα subunit chimeras show that the Gα C terminus is important for coupling selectivity, but no more so than the Gα subunit core.
10. DRD2 (Dopamine receptor D2) up-regulates the activity of GNAI1 by binding.
  Evidence (PMID 31160049; Homo sapiens; GPCR-Ga dataset): Here we systematically quantified ligand-induced interactions between 148 GPCRs and all 11 unique G alpha subunit C-termini. For each receptor, we probed chimeric G alpha subunit activation via a transforming growth factor-alpha (TGF alpha) shedding response in HEK293 cells lacking endogenous Gq/11- and G12/13- signaling.   We defined positive coupling if any member of the subfamily scored LogRAi ≥ -1 and negative coupling if all of the members scored LogRAi < -1 (Figure 3A-B). ROC analysis gives AUC = 0.78 (Figure S4A) when considering high-confidence known coupling data and suggested a threshold of LogRAi ≥ -1.0 for defining true couplings.   The score associated to this interaction has a LogRAi ≥ -1.0.
  Evidence (PMID 35302493; Homo sapiens, HEK-293A cell; Subtype(s): Gi1; Source: Bouvier, Lambert; Cell line: HEK293T (Bouvier); HEK293 (Lambert); % of 1' G protein subtype (GproteinDb merged): 98%): This study describes the development and validation of a genetically encoded ebBRET-based biosensor platform allowing live-cell mapping of GPCR-G protein coupling preferences covering 12 heterotrimeric G proteins. Profiling of 100 therapeutically relevant human GPCRs resulted in 1500 pathway-specific concentration-response curves and revealed a great diversity of coupling profiles ranging from exquisite selectivity to broad promiscuity.In our dataset, which is the first using unmodified GPCRs and Gα proteins (except for Gs), 29% of the receptors coupled to only one family, whereas others displayed more promiscuity by coupling to 2, 3, or 4 families (36%, 25%, and 10%, respectively).
  Evidence (PMID 31142646; Homo sapiens, HEK-293A cell; Subtype(s): Gq; Source: Bouvier, Lambert; Cell line: HEK293T (Bouvier); HEK293 (Lambert); % of 1' G protein subtype (GproteinDb merged): 66%): Here, we directly assess coupling between 14 representative GPCRs and 16 Gα subunits, including one wild-type Gα subunit from each of the four families and 12 chimeras with exchanged C termini. We use a sensitive bioluminescence resonance energy transfer (BRET) assay that provides control over both ligand and nucleotide binding, and allows direct comparison across G protein families. We find that the Gs- and Gq-coupled receptors we studied are relatively promiscuous and always couple to some extent to Gi1 heterotrimers. In contrast, Gi-coupled receptors are more selective. Our results with Gα subunit chimeras show that the Gα C terminus is important for coupling selectivity, but no more so than the Gα subunit core.
11. DRD3 (Dopamine receptor D3) up-regulates the activity of GNAI1 by binding.
  Evidence (PMID 31160049; Homo sapiens, HEK-293A cell; GPCR-Ga dataset): Here we systematically quantified ligand-induced interactions between 148 GPCRs and all 11 unique G alpha subunit C-termini. For each receptor, we probed chimeric G alpha subunit activation via a transforming growth factor-alpha (TGF alpha) shedding response in HEK293 cells lacking endogenous Gq/11- and G12/13- signaling.   We defined positive coupling if any member of the subfamily scored LogRAi ≥ -1 and negative coupling if all of the members scored LogRAi < -1 (Figure 3A-B). ROC analysis gives AUC = 0.78 (Figure S4A) when considering high-confidence known coupling data and suggested a threshold of LogRAi ≥ -1.0 for defining true couplings.   The score associated to this interaction has a LogRAi ≥ -1.0.
12. DRD4 (Dopamine receptor D4) up-regulates the activity of GNAI1 by binding.
  Evidence (PMID 31160049; Homo sapiens, HEK-293A cell; GPCR-Ga dataset): Here we systematically quantified ligand-induced interactions between 148 GPCRs and all 11 unique G alpha subunit C-termini. For each receptor, we probed chimeric G alpha subunit activation via a transforming growth factor-alpha (TGF alpha) shedding response in HEK293 cells lacking endogenous Gq/11- and G12/13- signaling.   We defined positive coupling if any member of the subfamily scored LogRAi ≥ -1 and negative coupling if all of the members scored LogRAi < -1 (Figure 3A-B). ROC analysis gives AUC = 0.78 (Figure S4A) when considering high-confidence known coupling data and suggested a threshold of LogRAi ≥ -1.0 for defining true couplings.   The score associated to this interaction has a LogRAi ≥ -1.0.
13. DRD5 (Dopamine receptor D5) up-regulates the activity of GNAI1 by binding.
  Evidence (PMID 31160049; Homo sapiens, HEK-293A cell; GPCR-Ga dataset): Here we systematically quantified ligand-induced interactions between 148 GPCRs and all 11 unique G alpha subunit C-termini. For each receptor, we probed chimeric G alpha subunit activation via a transforming growth factor-alpha (TGF alpha) shedding response in HEK293 cells lacking endogenous Gq/11- and G12/13- signaling.   We defined positive coupling if any member of the subfamily scored LogRAi ≥ -1 and negative coupling if all of the members scored LogRAi < -1 (Figure 3A-B). ROC analysis gives AUC = 0.78 (Figure S4A) when considering high-confidence known coupling data and suggested a threshold of LogRAi ≥ -1.0 for defining true couplings.   The score associated to this interaction has a LogRAi ≥ -1.0.
14. EDNRA (Endothelin-1 receptor) up-regulates the activity of GNAI1 by binding.
  Evidence (PMID 31142646; Homo sapiens, HEK-293A cell; Subtype(s): G12; Source: Bouvier, Lambert; Cell line: HEK293T (Bouvier); HEK293 (Lambert); % of 1' G protein subtype (GproteinDb merged): 58%): Here, we directly assess coupling between 14 representative GPCRs and 16 Gα subunits, including one wild-type Gα subunit from each of the four families and 12 chimeras with exchanged C termini. We use a sensitive bioluminescence resonance energy transfer (BRET) assay that provides control over both ligand and nucleotide binding, and allows direct comparison across G protein families. We find that the Gs- and Gq-coupled receptors we studied are relatively promiscuous and always couple to some extent to Gi1 heterotrimers. In contrast, Gi-coupled receptors are more selective. Our results with Gα subunit chimeras show that the Gα C terminus is important for coupling selectivity, but no more so than the Gα subunit core.
  Evidence (PMID 31160049; Homo sapiens; GPCR-Ga dataset): Here we systematically quantified ligand-induced interactions between 148 GPCRs and all 11 unique G alpha subunit C-termini. For each receptor, we probed chimeric G alpha subunit activation via a transforming growth factor-alpha (TGF alpha) shedding response in HEK293 cells lacking endogenous Gq/11- and G12/13- signaling.   We defined positive coupling if any member of the subfamily scored LogRAi ≥ -1 and negative coupling if all of the members scored LogRAi < -1 (Figure 3A-B). ROC analysis gives AUC = 0.78 (Figure S4A) when considering high-confidence known coupling data and suggested a threshold of LogRAi ≥ -1.0 for defining true couplings.   The score associated to this interaction has a LogRAi ≥ -1.0.
  Evidence (PMID 35302493; Homo sapiens, HEK-293A cell; Subtype(s): Gi1; Source: Bouvier, Lambert; Cell line: HEK293T (Bouvier); HEK293 (Lambert); % of 1' G protein subtype (GproteinDb merged): 63%): This study describes the development and validation of a genetically encoded ebBRET-based biosensor platform allowing live-cell mapping of GPCR-G protein coupling preferences covering 12 heterotrimeric G proteins. Profiling of 100 therapeutically relevant human GPCRs resulted in 1500 pathway-specific concentration-response curves and revealed a great diversity of coupling profiles ranging from exquisite selectivity to broad promiscuity.In our dataset, which is the first using unmodified GPCRs and Gα proteins (except for Gs), 29% of the receptors coupled to only one family, whereas others displayed more promiscuity by coupling to 2, 3, or 4 families (36%, 25%, and 10%, respectively).
15. EDNRB (Endothelin receptor type B) up-regulates the activity of GNAI1 by binding.
  Evidence (PMID 31160049; Homo sapiens; GPCR-Ga dataset): Here we systematically quantified ligand-induced interactions between 148 GPCRs and all 11 unique G alpha subunit C-termini. For each receptor, we probed chimeric G alpha subunit activation via a transforming growth factor-alpha (TGF alpha) shedding response in HEK293 cells lacking endogenous Gq/11- and G12/13- signaling.   We defined positive coupling if any member of the subfamily scored LogRAi ≥ -1 and negative coupling if all of the members scored LogRAi < -1 (Figure 3A-B). ROC analysis gives AUC = 0.78 (Figure S4A) when considering high-confidence known coupling data and suggested a threshold of LogRAi ≥ -1.0 for defining true couplings.   The score associated to this interaction has a LogRAi ≥ -1.0.
16. F2R (Proteinase-activated receptor 1) up-regulates GNAI1 by binding.
  Evidence (PMID 22318735; Homo sapiens): Upon proteolysis, the newly formed n terminus acts as a tethered ligand that activates the receptor and initiates signaling cascades through multiple g proteins (galfaq, galfai, and galfa12/13).
17. F2R (Proteinase-activated receptor 1) up-regulates the activity of GNAI1 by binding.
  Evidence (PMID 35302493; Homo sapiens, HEK-293A cell; Subtype(s): Gi1; Source: Bouvier; Cell line: HEK293T (Bouvier); % of 1' G protein subtype (GproteinDb merged): 58%): This study describes the development and validation of a genetically encoded ebBRET-based biosensor platform allowing live-cell mapping of GPCR-G protein coupling preferences covering 12 heterotrimeric G proteins. Profiling of 100 therapeutically relevant human GPCRs resulted in 1500 pathway-specific concentration-response curves and revealed a great diversity of coupling profiles ranging from exquisite selectivity to broad promiscuity.In our dataset, which is the first using unmodified GPCRs and Gα proteins (except for Gs), 29% of the receptors coupled to only one family, whereas others displayed more promiscuity by coupling to 2, 3, or 4 families (36%, 25%, and 10%, respectively).
  Evidence (PMID 31160049; Homo sapiens; GPCR-Ga dataset): Here we systematically quantified ligand-induced interactions between 148 GPCRs and all 11 unique G alpha subunit C-termini. For each receptor, we probed chimeric G alpha subunit activation via a transforming growth factor-alpha (TGF alpha) shedding response in HEK293 cells lacking endogenous Gq/11- and G12/13- signaling.   We defined positive coupling if any member of the subfamily scored LogRAi ≥ -1 and negative coupling if all of the members scored LogRAi < -1 (Figure 3A-B). ROC analysis gives AUC = 0.78 (Figure S4A) when considering high-confidence known coupling data and suggested a threshold of LogRAi ≥ -1.0 for defining true couplings.   The score associated to this interaction has a LogRAi ≥ -1.0.
18. F2RL1 (Proteinase-activated receptor 2) up-regulates the activity of GNAI1 by binding.
  Evidence (PMID 31160049; Homo sapiens, HEK-293A cell; GPCR-Ga dataset): Here we systematically quantified ligand-induced interactions between 148 GPCRs and all 11 unique G alpha subunit C-termini. For each receptor, we probed chimeric G alpha subunit activation via a transforming growth factor-alpha (TGF alpha) shedding response in HEK293 cells lacking endogenous Gq/11- and G12/13- signaling.   We defined positive coupling if any member of the subfamily scored LogRAi ≥ -1 and negative coupling if all of the members scored LogRAi < -1 (Figure 3A-B). ROC analysis gives AUC = 0.78 (Figure S4A) when considering high-confidence known coupling data and suggested a threshold of LogRAi ≥ -1.0 for defining true couplings.   The score associated to this interaction has a LogRAi ≥ -1.0.
  Evidence (PMID 35302493; Homo sapiens, HEK-293A cell; Subtype(s): Gi1; Source: Bouvier; Cell line: HEK293T (Bouvier); % of 1' G protein subtype (GproteinDb merged): 78%): This study describes the development and validation of a genetically encoded ebBRET-based biosensor platform allowing live-cell mapping of GPCR-G protein coupling preferences covering 12 heterotrimeric G proteins. Profiling of 100 therapeutically relevant human GPCRs resulted in 1500 pathway-specific concentration-response curves and revealed a great diversity of coupling profiles ranging from exquisite selectivity to broad promiscuity.In our dataset, which is the first using unmodified GPCRs and Gα proteins (except for Gs), 29% of the receptors coupled to only one family, whereas others displayed more promiscuity by coupling to 2, 3, or 4 families (36%, 25%, and 10%, respectively).
19. F2RL2 (Proteinase-activated receptor 3) up-regulates the activity of GNAI1 by binding.
  Evidence (PMID 31160049; Homo sapiens, HEK-293A cell; GPCR-Ga dataset): Here we systematically quantified ligand-induced interactions between 148 GPCRs and all 11 unique G alpha subunit C-termini. For each receptor, we probed chimeric G alpha subunit activation via a transforming growth factor-alpha (TGF alpha) shedding response in HEK293 cells lacking endogenous Gq/11- and G12/13- signaling.   We defined positive coupling if any member of the subfamily scored LogRAi ≥ -1 and negative coupling if all of the members scored LogRAi < -1 (Figure 3A-B). ROC analysis gives AUC = 0.78 (Figure S4A) when considering high-confidence known coupling data and suggested a threshold of LogRAi ≥ -1.0 for defining true couplings.   The score associated to this interaction has a LogRAi ≥ -1.0.
20. F2RL3 (Proteinase-activated receptor 4) up-regulates the activity of GNAI1 by binding.
  Evidence (PMID 31160049; Homo sapiens, HEK-293A cell; GPCR-Ga dataset): Here we systematically quantified ligand-induced interactions between 148 GPCRs and all 11 unique G alpha subunit C-termini. For each receptor, we probed chimeric G alpha subunit activation via a transforming growth factor-alpha (TGF alpha) shedding response in HEK293 cells lacking endogenous Gq/11- and G12/13- signaling.   We defined positive coupling if any member of the subfamily scored LogRAi ≥ -1 and negative coupling if all of the members scored LogRAi < -1 (Figure 3A-B). ROC analysis gives AUC = 0.78 (Figure S4A) when considering high-confidence known coupling data and suggested a threshold of LogRAi ≥ -1.0 for defining true couplings.   The score associated to this interaction has a LogRAi ≥ -1.0.
21. F2RL3 (Proteinase-activated receptor 4) up-regulates GNAI1 by binding.
  Evidence (PMID 17158345; Homo sapiens): Upon proteolysis, the newly formed n terminus acts as a tethered ligand that activates the receptor and initiates signaling cascades through multiple g proteins (galfaq, galfai, and galfa12/13)
22. FFAR1 (Free fatty acid receptor 1) up-regulates the activity of GNAI1 by binding.
  Evidence (PMID 31160049; Homo sapiens, HEK-293A cell; GPCR-Ga dataset): Here we systematically quantified ligand-induced interactions between 148 GPCRs and all 11 unique G alpha subunit C-termini. For each receptor, we probed chimeric G alpha subunit activation via a transforming growth factor-alpha (TGF alpha) shedding response in HEK293 cells lacking endogenous Gq/11- and G12/13- signaling.   We defined positive coupling if any member of the subfamily scored LogRAi ≥ -1 and negative coupling if all of the members scored LogRAi < -1 (Figure 3A-B). ROC analysis gives AUC = 0.78 (Figure S4A) when considering high-confidence known coupling data and suggested a threshold of LogRAi ≥ -1.0 for defining true couplings.   The score associated to this interaction has a LogRAi ≥ -1.0.
23. FFAR2 (Free fatty acid receptor 2) up-regulates the activity of GNAI1 by binding.
  Evidence (PMID 35302493; Homo sapiens, HEK-293A cell; Subtype(s): Gi1; Source: Bouvier; Cell line: HEK293T (Bouvier); % of 1' G protein subtype (GproteinDb merged): 100%): This study describes the development and validation of a genetically encoded ebBRET-based biosensor platform allowing live-cell mapping of GPCR-G protein coupling preferences covering 12 heterotrimeric G proteins. Profiling of 100 therapeutically relevant human GPCRs resulted in 1500 pathway-specific concentration-response curves and revealed a great diversity of coupling profiles ranging from exquisite selectivity to broad promiscuity.In our dataset, which is the first using unmodified GPCRs and Gα proteins (except for Gs), 29% of the receptors coupled to only one family, whereas others displayed more promiscuity by coupling to 2, 3, or 4 families (36%, 25%, and 10%, respectively).
24. FFAR3 (Free fatty acid receptor 3) up-regulates the activity of GNAI1 by binding.
  Evidence (PMID 35302493; Homo sapiens, HEK-293A cell; Subtype(s): Gi1; Source: Bouvier; Cell line: HEK293T (Bouvier); % of 1' G protein subtype (GproteinDb merged): 98%): This study describes the development and validation of a genetically encoded ebBRET-based biosensor platform allowing live-cell mapping of GPCR-G protein coupling preferences covering 12 heterotrimeric G proteins. Profiling of 100 therapeutically relevant human GPCRs resulted in 1500 pathway-specific concentration-response curves and revealed a great diversity of coupling profiles ranging from exquisite selectivity to broad promiscuity.In our dataset, which is the first using unmodified GPCRs and Gα proteins (except for Gs), 29% of the receptors coupled to only one family, whereas others displayed more promiscuity by coupling to 2, 3, or 4 families (36%, 25%, and 10%, respectively).
  Evidence (PMID 31160049; Homo sapiens, HEK-293A cell; GPCR-Ga dataset): Here we systematically quantified ligand-induced interactions between 148 GPCRs and all 11 unique G alpha subunit C-termini. For each receptor, we probed chimeric G alpha subunit activation via a transforming growth factor-alpha (TGF alpha) shedding response in HEK293 cells lacking endogenous Gq/11- and G12/13- signaling.   We defined positive coupling if any member of the subfamily scored LogRAi ≥ -1 and negative coupling if all of the members scored LogRAi < -1 (Figure 3A-B). ROC analysis gives AUC = 0.78 (Figure S4A) when considering high-confidence known coupling data and suggested a threshold of LogRAi ≥ -1.0 for defining true couplings.   The score associated to this interaction has a LogRAi ≥ -1.0.
25. FFAR4 (Free fatty acid receptor 4) up-regulates the activity of GNAI1 by binding.
  Evidence (PMID 31160049; Homo sapiens, HEK-293A cell; GPCR-Ga dataset): Here we systematically quantified ligand-induced interactions between 148 GPCRs and all 11 unique G alpha subunit C-termini. For each receptor, we probed chimeric G alpha subunit activation via a transforming growth factor-alpha (TGF alpha) shedding response in HEK293 cells lacking endogenous Gq/11- and G12/13- signaling.   We defined positive coupling if any member of the subfamily scored LogRAi ≥ -1 and negative coupling if all of the members scored LogRAi < -1 (Figure 3A-B). ROC analysis gives AUC = 0.78 (Figure S4A) when considering high-confidence known coupling data and suggested a threshold of LogRAi ≥ -1.0 for defining true couplings.   The score associated to this interaction has a LogRAi ≥ -1.0.
26. FPR1 (N-formyl peptide receptor 1) up-regulates the activity of GNAI1 by binding.
  Evidence (PMID 31160049; Homo sapiens, HEK-293A cell; GPCR-Ga dataset): Here we systematically quantified ligand-induced interactions between 148 GPCRs and all 11 unique G alpha subunit C-termini. For each receptor, we probed chimeric G alpha subunit activation via a transforming growth factor-alpha (TGF alpha) shedding response in HEK293 cells lacking endogenous Gq/11- and G12/13- signaling.   We defined positive coupling if any member of the subfamily scored LogRAi ≥ -1 and negative coupling if all of the members scored LogRAi < -1 (Figure 3A-B). ROC analysis gives AUC = 0.78 (Figure S4A) when considering high-confidence known coupling data and suggested a threshold of LogRAi ≥ -1.0 for defining true couplings.   The score associated to this interaction has a LogRAi ≥ -1.0.
27. GABA-B receptor (complex: GABBR2, GABBR1) up-regulates the activity of GNAI1 by binding.
  Evidence (PMID 30541966; Homo sapiens): GABAB receptors are G protein-coupled receptors that mediate slow and prolonged inhibitory action, via activation of Gαi/o-type proteins. GABAB receptors mediate their inhibitory action through activating inwardly rectifying K+ channels, inactivating voltage-gated Ca2+ channels, and inhibiting adenylate cyclase.
28. GALR1 (Galanin receptor type 1) up-regulates the activity of GNAI1 by binding.
  Evidence (PMID 31160049; Homo sapiens, HEK-293A cell; GPCR-Ga dataset): Here we systematically quantified ligand-induced interactions between 148 GPCRs and all 11 unique G alpha subunit C-termini. For each receptor, we probed chimeric G alpha subunit activation via a transforming growth factor-alpha (TGF alpha) shedding response in HEK293 cells lacking endogenous Gq/11- and G12/13- signaling.   We defined positive coupling if any member of the subfamily scored LogRAi ≥ -1 and negative coupling if all of the members scored LogRAi < -1 (Figure 3A-B). ROC analysis gives AUC = 0.78 (Figure S4A) when considering high-confidence known coupling data and suggested a threshold of LogRAi ≥ -1.0 for defining true couplings.   The score associated to this interaction has a LogRAi ≥ -1.0.
29. GALR2 (Galanin receptor type 2) up-regulates the activity of GNAI1 by binding.
  Evidence (PMID 31160049; Homo sapiens, HEK-293A cell; GPCR-Ga dataset): Here we systematically quantified ligand-induced interactions between 148 GPCRs and all 11 unique G alpha subunit C-termini. For each receptor, we probed chimeric G alpha subunit activation via a transforming growth factor-alpha (TGF alpha) shedding response in HEK293 cells lacking endogenous Gq/11- and G12/13- signaling.   We defined positive coupling if any member of the subfamily scored LogRAi ≥ -1 and negative coupling if all of the members scored LogRAi < -1 (Figure 3A-B). ROC analysis gives AUC = 0.78 (Figure S4A) when considering high-confidence known coupling data and suggested a threshold of LogRAi ≥ -1.0 for defining true couplings.   The score associated to this interaction has a LogRAi ≥ -1.0.
30. GALR3 (Galanin receptor type 3) up-regulates the activity of GNAI1 by binding.
  Evidence (PMID 31160049; Homo sapiens, HEK-293A cell; GPCR-Ga dataset): Here we systematically quantified ligand-induced interactions between 148 GPCRs and all 11 unique G alpha subunit C-termini. For each receptor, we probed chimeric G alpha subunit activation via a transforming growth factor-alpha (TGF alpha) shedding response in HEK293 cells lacking endogenous Gq/11- and G12/13- signaling.   We defined positive coupling if any member of the subfamily scored LogRAi ≥ -1 and negative coupling if all of the members scored LogRAi < -1 (Figure 3A-B). ROC analysis gives AUC = 0.78 (Figure S4A) when considering high-confidence known coupling data and suggested a threshold of LogRAi ≥ -1.0 for defining true couplings.   The score associated to this interaction has a LogRAi ≥ -1.0.
31. GCGR (Glucagon receptor) up-regulates the activity of GNAI1 by binding.
  Evidence (PMID 35302493; Homo sapiens, HEK-293A cell; Subtype(s): Gi1; Source: Bouvier; Cell line: HEK293T (Bouvier); % of 1' G protein subtype (GproteinDb merged): 73%): This study describes the development and validation of a genetically encoded ebBRET-based biosensor platform allowing live-cell mapping of GPCR-G protein coupling preferences covering 12 heterotrimeric G proteins. Profiling of 100 therapeutically relevant human GPCRs resulted in 1500 pathway-specific concentration-response curves and revealed a great diversity of coupling profiles ranging from exquisite selectivity to broad promiscuity.In our dataset, which is the first using unmodified GPCRs and Gα proteins (except for Gs), 29% of the receptors coupled to only one family, whereas others displayed more promiscuity by coupling to 2, 3, or 4 families (36%, 25%, and 10%, respectively).
32. GHSR (Growth hormone secretagogue receptor type 1) up-regulates the activity of GNAI1 by binding.
  Evidence (PMID 31160049; Homo sapiens, HEK-293A cell; GPCR-Ga dataset): Here we systematically quantified ligand-induced interactions between 148 GPCRs and all 11 unique G alpha subunit C-termini. For each receptor, we probed chimeric G alpha subunit activation via a transforming growth factor-alpha (TGF alpha) shedding response in HEK293 cells lacking endogenous Gq/11- and G12/13- signaling.   We defined positive coupling if any member of the subfamily scored LogRAi ≥ -1 and negative coupling if all of the members scored LogRAi < -1 (Figure 3A-B). ROC analysis gives AUC = 0.78 (Figure S4A) when considering high-confidence known coupling data and suggested a threshold of LogRAi ≥ -1.0 for defining true couplings.   The score associated to this interaction has a LogRAi ≥ -1.0.
  Evidence (PMID 35302493; Homo sapiens, HEK-293A cell; Subtype(s): Gi1; Source: Bouvier; Cell line: HEK293T (Bouvier); % of 1' G protein subtype (GproteinDb merged): 85%): This study describes the development and validation of a genetically encoded ebBRET-based biosensor platform allowing live-cell mapping of GPCR-G protein coupling preferences covering 12 heterotrimeric G proteins. Profiling of 100 therapeutically relevant human GPCRs resulted in 1500 pathway-specific concentration-response curves and revealed a great diversity of coupling profiles ranging from exquisite selectivity to broad promiscuity.In our dataset, which is the first using unmodified GPCRs and Gα proteins (except for Gs), 29% of the receptors coupled to only one family, whereas others displayed more promiscuity by coupling to 2, 3, or 4 families (36%, 25%, and 10%, respectively).
33. GIPR (Gastric inhibitory polypeptide receptor) up-regulates the activity of GNAI1 by binding.
  Evidence (PMID 35302493; Homo sapiens, HEK-293A cell; Subtype(s): Gi1; Source: Bouvier; Cell line: HEK293T (Bouvier); % of 1' G protein subtype (GproteinDb merged): 79%): This study describes the development and validation of a genetically encoded ebBRET-based biosensor platform allowing live-cell mapping of GPCR-G protein coupling preferences covering 12 heterotrimeric G proteins. Profiling of 100 therapeutically relevant human GPCRs resulted in 1500 pathway-specific concentration-response curves and revealed a great diversity of coupling profiles ranging from exquisite selectivity to broad promiscuity.In our dataset, which is the first using unmodified GPCRs and Gα proteins (except for Gs), 29% of the receptors coupled to only one family, whereas others displayed more promiscuity by coupling to 2, 3, or 4 families (36%, 25%, and 10%, respectively).
34. GLP1R (Glucagon-like peptide 1 receptor) up-regulates the activity of GNAI1 by binding.
  Evidence (PMID 35302493; Homo sapiens, HEK-293A cell; Subtype(s): Gi1; Source: Bouvier; Cell line: HEK293T (Bouvier); % of 1' G protein subtype (GproteinDb merged): 67%): This study describes the development and validation of a genetically encoded ebBRET-based biosensor platform allowing live-cell mapping of GPCR-G protein coupling preferences covering 12 heterotrimeric G proteins. Profiling of 100 therapeutically relevant human GPCRs resulted in 1500 pathway-specific concentration-response curves and revealed a great diversity of coupling profiles ranging from exquisite selectivity to broad promiscuity.In our dataset, which is the first using unmodified GPCRs and Gα proteins (except for Gs), 29% of the receptors coupled to only one family, whereas others displayed more promiscuity by coupling to 2, 3, or 4 families (36%, 25%, and 10%, respectively).
35. GLP2R (Glucagon-like peptide 2 receptor) up-regulates the activity of GNAI1 by binding.
  Evidence (PMID 35302493; Homo sapiens, HEK-293A cell; Subtype(s): Gi1; Source: Bouvier; Cell line: HEK293T (Bouvier); % of 1' G protein subtype (GproteinDb merged): 77%): This study describes the development and validation of a genetically encoded ebBRET-based biosensor platform allowing live-cell mapping of GPCR-G protein coupling preferences covering 12 heterotrimeric G proteins. Profiling of 100 therapeutically relevant human GPCRs resulted in 1500 pathway-specific concentration-response curves and revealed a great diversity of coupling profiles ranging from exquisite selectivity to broad promiscuity.In our dataset, which is the first using unmodified GPCRs and Gα proteins (except for Gs), 29% of the receptors coupled to only one family, whereas others displayed more promiscuity by coupling to 2, 3, or 4 families (36%, 25%, and 10%, respectively).
36. GNRHR (Gonadotropin-releasing hormone receptor) up-regulates the activity of GNAI1 by binding.
  Evidence (PMID 31160049; Homo sapiens; GPCR-Ga dataset): Here we systematically quantified ligand-induced interactions between 148 GPCRs and all 11 unique G alpha subunit C-termini. For each receptor, we probed chimeric G alpha subunit activation via a transforming growth factor-alpha (TGF alpha) shedding response in HEK293 cells lacking endogenous Gq/11- and G12/13- signaling.   We defined positive coupling if any member of the subfamily scored LogRAi ≥ -1 and negative coupling if all of the members scored LogRAi < -1 (Figure 3A-B). ROC analysis gives AUC = 0.78 (Figure S4A) when considering high-confidence known coupling data and suggested a threshold of LogRAi ≥ -1.0 for defining true couplings.   The score associated to this interaction has a LogRAi ≥ -1.0.
37. GPCR (protein family) up-regulates the activity of GNAI1 by binding.
  Evidence (PMID 31160049; Homo sapiens): Here we systematically quantified ligand-induced interactions between 148 GPCRs and all 11 unique G alpha subunit C-termini. For each receptor, we probed chimeric G alpha subunit activation via a transforming growth factor-alpha (TGF alpha) shedding response in HEK293 cells lacking endogenous Gq/11- and G12/13- signaling.   We defined positive coupling if any member of the subfamily scored LogRAi ≥ -1 and negative coupling if all of the members scored LogRAi < -1 (Figure 3A-B). ROC analysis gives AUC = 0.78 (Figure S4A) when considering high-confidence known coupling data and suggested a threshold of LogRAi ≥ -1.0 for defining true couplings.   The score associated to this interaction has a LogRAi ≥ -1.0.
38. GPR119 (Glucose-dependent insulinotropic receptor) up-regulates the activity of GNAI1 by binding.
  Evidence (PMID 31160049; Homo sapiens, HEK-293A cell; GPCR-Ga dataset): Here we systematically quantified ligand-induced interactions between 148 GPCRs and all 11 unique G alpha subunit C-termini. For each receptor, we probed chimeric G alpha subunit activation via a transforming growth factor-alpha (TGF alpha) shedding response in HEK293 cells lacking endogenous Gq/11- and G12/13- signaling.   We defined positive coupling if any member of the subfamily scored LogRAi ≥ -1 and negative coupling if all of the members scored LogRAi < -1 (Figure 3A-B). ROC analysis gives AUC = 0.78 (Figure S4A) when considering high-confidence known coupling data and suggested a threshold of LogRAi ≥ -1.0 for defining true couplings.   The score associated to this interaction has a LogRAi ≥ -1.0.